Organism: Campylobacter lari (strain RM2100 / D67 / ATCC BAA-1060)

Sub-pathway: (S)-dihydroorotate from bicarbonate
Step 2 of 3: Aspartate carbamoyltransferase catalytic subunit, gene pyrB (Cla_1053), UniProt B9KCT6, EC 2.1.3.2
  carbamoyl phosphate + L-aspartate = N-carbamoyl-L-aspartate + phosphate + H(+) [RHEA:20013]
  Function: Catalyzes the condensation of carbamoyl phosphate and aspartate to form carbamoyl aspartate and inorganic phosphate, the committed step in the de novo pyrimidine nucleotide biosynthesis pathway.
  Evidence for the pathway: by sequence model

Sub-pathway: UMP from orotate
Step 1 of 2: Orotate phosphoribosyltransferase, gene pyrE (Cla_1509), UniProt B9KE25, EC 2.4.2.10
  orotidine 5'-phosphate + diphosphate = orotate + 5-phospho-alpha-D-ribose 1-diphosphate [RHEA:10380]
  Cofactors: Mg(2+)
  Function: Catalyzes the transfer of a ribosyl phosphate group from 5-phosphoribose 1-diphosphate to orotate, leading to the formation of orotidine monophosphate (OMP).
  Evidence for the pathway: by sequence model
Step 2 of 2: Orotidine 5'-phosphate decarboxylase, gene pyrF (Cla_0542), UniProt B9KFP1, EC 4.1.1.23
  orotidine 5'-phosphate + H(+) = UMP + CO2 [RHEA:11596]
  Evidence for the pathway: by sequence model

Pathway: UMP biosynthesis via de novo pathway (pyrimidine metabolism) in Campylobacter lari (strain RM2100 / D67 / ATCC BAA-1060).
